Causal activity model. Organism: Saccharomyces cerevisiae S288C.

1. activity of NET1 [direct assay: PMID 33481703]
   is causally upstream of or within step 2 (protein localization to nucleolus) [direct assay: PMID 33481703]
2. protein localization to nucleolus
   input: CPX-1683 [PMID 33481703]
Other statements:
- CPX-1683 (located in nucleolus) [direct assay: PMID 33481703]

Gene products: CPX-1683, NET1

Model: enabled by CPX-1683 Scer